Pathway figure: Alternative Lengthening of Telomeres: Lessons to Be Learned from Telomeric DNA Double-Strand Break Repair
Paper: Alternative Lengthening of Telomeres: Lessons to Be Learned from Telomeric DNA Double-Strand Break Repair. Thomas Kent, et al. Genes (Basel). 2021 Nov;12(11):1734. PMC8619803, F1
Candidate Homo sapiens genes, from OCR of the figure and alias matching: MRE11, DNA2, EXO1, IDH1, BLM, PML, MUS81, FANCM, RNASEH1, PARP1, SMARCAL1, ZRANB3, HLTF, PCNA, RFC1, XRCC1, KDM4B, RAD52, ATRX, FANCD2, DAXX, SLX4, TOP3A
Candidate Mus musculus genes, from OCR of the figure and alias matching: Dna2, Exo1, Idh1, Blm, Pml, Mus81, Fancm, Rnaseh1, oh, Parp1, Smarcal1, Zranb3, Hltf, Pcna, Xrcc1, Kdm4b, Rad52, Atrx, Fancd2, Daxx, Slx4, Top3a

Caption: Proposed model for activation of the ALT pathway. Mutation of IDH1 R132H leads to accumulation of 2-hydroxyglutarate, which leads to inhibition of multiple enzymes with functions in both DNA and histone methylation. This has been linked to decreases in expression of XRCC1 and RAP1. Loss of XRCC1 prevents formation of telomeric fusions in ALT cancer cells, whereas loss of RAP1 disrupts Shelterin, potentially leading to the formation of DNA secondary structures on telomeric DNA such as G-loops. The accumulation of reactive oxygen species has also been linked to ALT cancers and the formation of telomeric R-loops. Upon stalling at a replication barrier, replication forks are reversed/regressed. Fork regression is mediated by RAD51 and other DNA translocases, including SMARCAL1, ZRANB3 and HTLF. In the presence of ATRX/DAXX, forks are stabilized and restarted through interaction of ATRX with FANCD2 and CTIP. In the absence of ATRX, reversed forks undergo excessive MRE11-dependent degradation and cleavage by the MUS81 nucleases, leading to the formation of one-ended telomeric DSBs. Damage-induced MMS21-mediated SUMOylation of telomere proteins results in BLM-dependent PML recruitment to telomeres and triggers APB formation through SUMO/SIM-mediated LLPS. PCNA-RFC-Polδ-mediated BIR then occurs between clustered telomeres within the APB in a process that is promoted by BTR complex (BLM, TOP3A, RMI1 and RMI2) and inhibited by SLX4. Strand invasion is out of register, owing to ATRX loss, leading to telomere lengthening through conservative replication.
